[DsbB protein]-dithiol (cpd42975) in ModelSEED biochemistry

Formed in:
- Protein dithiol + [DsbD protein]-disulfide <=> Protein disulfide + [DsbB protein]-dithiol (rxn55090)
- [DsbA protein]-dithiol + [DsbB protein]-disulfide <=> [DsbA protein]-disulfide + [DsbB protein]-dithiol (rxn55091)
Consumed in:
- a_quinone + [DsbB protein]-dithiol <=> a quinol + [DsbB protein]-disulfide (rxn55092)